A compound

Properties
* Formula: C14H13NO2
* Exact mass: 227.0946
* Mol weight: 227.26

Classification
* Phytochemical compounds > Alkaloids > Alkaloids derived from tryptophan and anthranilic acid > Quinoline alkaloids

The compound described above: Flindersine
KEGG compound C10679

Cross-references
* CAS: 523-64-8
* PubChem: 12862
* ChEBI: 5094
* KNApSAcK: C00002162
* J-GLOBAL: J11.708K
